Regulatory mechanisms for alternative splicing impact numerous components of the CME
How alternative splicing affects membrane-trafficking dynamics. R. Eric Blue, et al. J Cell Sci. 2018 May 15;131(10):jcs216465. PMC6031328, F2

Regulatory mechanisms for alternative splicing impact numerous components of the CME. CME occurs in multiple steps: (1) clathrin-coated vesicles are formed; (2) proteins are recruited to the nucleation site by the AP2 complex, which together with other cargo-specific adaptors mediates cargo selection; (3) the clathrin triskelion facilitates vesicle assembly and clathrin polymerization stabilizes the curvature of the forming vesicle; (4) dynamin, endophilin and BAR-domain proteins drive vesicle scission from the membrane; (5) vesicles are uncoated to fuse with target endosomes; (6) cargo is transported through early-endosomes into either recycling vesicles, or late endosomes and lysosomes for degradation. Alternative splicing regulates several of the proteins that control different CME steps, and the known splicing-regulated proteins are shown in red. AAK, 5′-AMP-activated protein kinase catalytic subunit α-1; AP2, adaptor-related protein complex-2; CLTA, clathrin light chain-a; CLTB, clathrin light chain-b; CLTC, clathrin heavy chain; DNAJC6, DNAJ heat shock protein family (Hsp40) member C6; DAB2, disabled-2; EPN1/2, epsin-1 and epsin-2; EPS15, epidermal growth factor receptor pathway substrate-15; EPS15R, epidermal growth factor receptor pathway substrate 15 recombinant; FCHO1/2, FCH-domain only 1 and FCH-domain only 2; GAK, Cyclin G-associated kinase; HIP1R, Huntington interacting protein 1 related; HSC70, heatshock protein family A (Hsp70) member 8; ITSN1/2, intersectin- 1 and intersectin-2; NUMB, endocytic adapter protein; SNAP91, synaptosome-associated protein-91; SNX9, sorting nexin 9.

Candidate Homo sapiens genes, from OCR of the figure and alias matching: CLTC, CLTA, CLTB, SNX9, EPN2, EPN1, NUMB, EPS15, HIP1R, ITSN1, ITSN2, SNAP91, FCHO1, FCHO2, DAB2, DNAJC6, GAK
